Osteopetrosis Autosomal Dominant Type 2
Organism: Homo sapiens
Source: DisGeNet, disease

Members (3):
CLCN7, FERMT3, TNFSF11